Pathway figure: MILP model identifies causal relationships from PI3K/AKT and TP53 pathways (KEGG) (a) PI3K/AKT pathway is altered in phase 1 of breast cancer progression; (b) TP53 pathway is altered in phase 2 of breast cancer progression
Paper: Integrating mutation and gene expression cross-sectional data to infer cancer progression. Julia L. Fleck, et al. BMC Syst Biol. 2016;10:12. PMC4727329, Fig. 7
Automatic matches of the figure's words to Homo sapiens gene names (unchecked): PIK3CA, TP53, PTEN, MTOR, IGF1
